Pathway: riboflavin biosynthesis
Organism: Mycobacterium ulcerans (strain Agy99)

Class: Cofactor biosynthesis

Sub-pathway: 2-hydroxy-3-oxobutyl phosphate from D-ribulose 5-phosphate
Step 1 of 1: Riboflavin biosynthesis protein RibBA, gene ribBA (MUL_1809), UniProt A0PPL6, EC 4.1.99.12, 3.5.4.25
  D-ribulose 5-phosphate = (2S)-2-hydroxy-3-oxobutyl phosphate + formate + H(+) [RHEA:18457]
  GTP + 4 H2O = 2,5-diamino-6-hydroxy-4-(5-phosphoribosylamino)-pyrimidine + formate + 2 phosphate + 3 H(+) [RHEA:23704]
  Cofactors: Mg(2+), Mn(2+), Zn(2+)
  Evidence for the pathway: by sequence model

Sub-pathway: 5-amino-6-(D-ribitylamino)uracil from GTP
Step 1 of 4: Riboflavin biosynthesis protein RibBA, gene ribBA (MUL_1809), UniProt A0PPL6, EC 4.1.99.12, 3.5.4.25
  D-ribulose 5-phosphate = (2S)-2-hydroxy-3-oxobutyl phosphate + formate + H(+) [RHEA:18457]
  GTP + 4 H2O = 2,5-diamino-6-hydroxy-4-(5-phosphoribosylamino)-pyrimidine + formate + 2 phosphate + 3 H(+) [RHEA:23704]
  Cofactors: Mg(2+), Mn(2+), Zn(2+)
  Function: Catalyzes the conversion of D-ribulose 5-phosphate to formate and 3,4-dihydroxy-2-butanone 4-phosphate.
  Function: Catalyzes the conversion of GTP to 2,5-diamino-6-ribosylamino-4(3H)-pyrimidinone 5'-phosphate (DARP), formate and pyrophosphate.
  Evidence for the pathway: by sequence model

Sub-pathway: riboflavin from 2-hydroxy-3-oxobutyl phosphate and 5-amino-6-(D-ribitylamino)uracil
Step 1 of 2: 6,7-dimethyl-8-ribityllumazine synthase, gene ribH (MUL_1810), UniProt A0PPL7, EC 2.5.1.78
  (2S)-2-hydroxy-3-oxobutyl phosphate + 5-amino-6-(D-ribitylamino)uracil = 6,7-dimethyl-8-(1-D-ribityl)lumazine + phosphate + 2 H2O + H(+) [RHEA:26152]
  Function: Catalyzes the formation of 6,7-dimethyl-8-ribityllumazine by condensation of 5-amino-6-(D-ribitylamino)uracil with 3,4-dihydroxy-2-butanone 4-phosphate. This is the penultimate step in the biosynthesis of riboflavin.
  Evidence for the pathway: by sequence model
